Pathway figure: Autophagy and Cancer Metabolism
Paper: Autophagy and Cancer Metabolism. Juliet Goldsmith, et al. Methods Enzymol. ;542:25-57. PMC5839656, F4
Automatic matches of the figure's words to Homo sapiens gene names (unchecked): GTF2H1, SQSTM1, KHDRBS1, NUP62, DCTN4, GABPA, NFE2L2, ASPRV1

Caption: (A) Autophagy prevents p62/NRF2 pathway prosurvival, proangiogenic, and proinflammatory signaling. During hypoxia, p62 binds to and sequesters KEAP, thereby preventing ubiquitination of NRF2. NRF2 can then promote transcription of prosurvival, proangiogenic, and proinflammatory genes that enhance tumor growth. When autophagy is active, p62 is degraded by sequestration within the autophagolysosome, thereby allowing ubiquitination and degradation of NRF2. (B) Autophagy prevents necrosis and inflammation by promoting survival in stressed cells. Tumor cells with decreased autophagy (AΦ) are more prone to necrosis following stress, which recruits macrophages, promotes inflammation, and fuels tumor growth. (C) Autophagy promotes oncogene-induced senescence by enhancing the senescence-associated secretory phenotype (SASP). (D) Autophagy suppresses reactive oxygen species (ROS) accumulation and genomic damage, which helps prevent genomic instability—an important driver of tumorigenesis. The mitochondria produce ROS under normal metabolic conditions and may increase the production of ROS when damaged. Mitophagy is upregulated in response to ROS and clears excess and damaged mitochondria, which then mitigates ROS production.
